# AKT2
Organism: Homo sapiens
Modification: phosphorylation
Protein name: RAC-beta serine/threonine-protein kinase

Substrates and sites (the sources may list a subunit or partner of the modifying enzyme):
ACLY: Ser455 [SIGNOR; PMID 12107176]
ADAR: Thr1033 [PhosphoSite, SIGNOR; PMID 31095429]
ADARB1: Thr553 [PhosphoSite, SIGNOR; PMID 31095429]
AKT1S1: Thr246 [HPRD, KEA, NCI-PID, REACH, Reactome, SIGNOR, Sparser; PMID 12524439, 14973226, 18669648, 19413330, 19651622, 20068231, 17081983, 11352916, 17329361, 23682635]; Thr266 [HPRD, PhosphoSite, phosphoELM]
ANKRD2: Ser99 [PhosphoSite, REACH, RLIMS-P, SIGNOR, Sparser; PMID 21737686, 24434510, 33419058]
ATP7A: Ser1424 [PhosphoSite, SIGNOR; PMID 29301787]; Ser1463 [PhosphoSite, SIGNOR; PMID 29301787]; Ser1466 [PhosphoSite, SIGNOR; PMID 29301787]
BAD: Ser99 [NCI-PID, Reactome, SIGNOR; PMID 10516287, 10949026, 11438654, 15452053]; Ser118 [SIGNOR; PMID 10949026]
BCL3: Ser41 [SIGNOR; PMID 28689659]
BMI1: Ser316 [PhosphoSite, REACH, SIGNOR, Sparser; PMID 22505453, 23092893]
BRAF: Ser364 [SIGNOR; PMID 10869359]; Ser428 [SIGNOR; PMID 10869359]; Thr440 [SIGNOR; PMID 10869359]
C2CD5: Ser197 [PhosphoSite, RLIMS-P, Reactome, SIGNOR, Sparser; PMID 21907143]
CASP9: Ser196 [Reactome, SIGNOR; PMID 15004527, 9812896]
CBY1: Ser20 [PhosphoSite, Reactome]
CDKN1B: Thr157 [Reactome, SIGNOR; PMID 12244303]
CHUK: Thr23 [HPRD, KEA, PhosphoSite, Reactome, SIGNOR, phosphoELM; PMID 12048203, 10485710, 19609947]
CTNNB1: Ser552 [HPRD, PhosphoSite, SIGNOR, Sparser, phosphoELM; PMID 17287208, 33303690]
CYCS: Tyr47 [PhosphoSite, SIGNOR; PMID 32781572]
EDC3: Ser161 [HPRD, PhosphoSite, phosphoELM]
EGFR: Ser229 [PhosphoSite]
EP300: Ser1834 [SIGNOR; PMID 16926151]
ESR1: Ser167 [HPRD, KEA, PhosphoSite, RLIMS-P, SIGNOR, phosphoELM; PMID 11139588, 11432835, 11507039, 9528769, 7838153]
EZR: Thr567 [BEL-Large-Corpus, HPRD, KEA, PhosphoSite, SIGNOR, phosphoELM; PMID 10970850, 11387207, 14504278, 15531580, 15843435]
FLNC: Ser2233 [HPRD, PhosphoSite]
FOXO1: Thr24 [REACH, Reactome, SIGNOR, Sparser; PMID 10377430, 20705244]; Ser256 [Reactome, SIGNOR; PMID 10377430]
FOXO3: Thr32 [Reactome, SIGNOR; PMID 19188143, 19951971]; Ser253 [Reactome, SIGNOR; PMID 19188143, 19951971]; Ser315 [Reactome, SIGNOR; PMID 19188143, 19951971]
FOXO4: Thr32 [HPRD, KEA, PhosphoSite, Reactome, SIGNOR, phosphoELM; PMID 11313479, 19664994, 16272144]
GAPDH: Thr237 [PhosphoSite, REACH, RLIMS-P, Sparser; PMID 21979951, 25859407]
GATA6: Ser290 [PhosphoSite]
GSK3B: Ser9 [NCI-PID, Reactome, SIGNOR; PMID 23552696, 9712142]
H3C3: Ser11 [PhosphoSite]; Ser29 [PhosphoSite]; Thr46 [PhosphoSite]
HSF1: Ser230 [PhosphoSite]; Ser326 [REACH, SIGNOR, Sparser; PMID 35080342]
HSPB1: Ser82 [SIGNOR; PMID 19593530]
HTRA2: Ser212 [PhosphoSite, SIGNOR; PMID 17311912]
IRS2: Ser306 [PhosphoSite]; Ser365 [PhosphoSite]; Ser577 [PhosphoSite]; Ser1149 [PhosphoSite]
KHSRP: Ser193 [PhosphoSite, SIGNOR; PMID 17177604]
MAP3K5: Ser83 [HPRD, KEA, PhosphoSite, REACH, RLIMS-P, SIGNOR, Sparser, phosphoELM; PMID 11154276, 14500571, 12697749, 23603750, 27363949]
MAT1A: Ser180 [PhosphoSite]; Thr202 [PhosphoSite]
MDM2: Ser166 [Reactome, SIGNOR; PMID 11504915]; Ser186 [SIGNOR; PMID 11504915]
MYO5A: Thr1650 [SIGNOR; PMID 17515613]
NF2: Ser10 [PhosphoSite]
NOS3: Ser615 [SIGNOR; PMID 24379783]
PCBP1: Ser43 [RLIMS-P, SIGNOR, Sparser; PMID 20154680, 24072492, 27648147, 30086790]
PDK1: Thr346 [PhosphoSite, SIGNOR; PMID 27505672]
PHB2: Ser91 [PhosphoSite]; Ser176 [PhosphoSite]
PIP5K1C: Ser555 [PhosphoSite]
PKP1: Ser54 [PhosphoSite]; Ser56 [PhosphoSite]; Ser57 [PhosphoSite]; Ser59 [PhosphoSite]; Ser60 [PhosphoSite]; Thr61 [PhosphoSite]; Ser63 [PhosphoSite]; Ser65 [PhosphoSite]; Ser69 [PhosphoSite]; Thr82 [PhosphoSite]; Ser84 [PhosphoSite]; Ser118 [PhosphoSite, SIGNOR; PMID 23444369]; Ser119 [PhosphoSite]; Ser121 [PhosphoSite]; Ser127 [PhosphoSite]; Thr166 [PhosphoSite, SIGNOR; PMID 23444369]; Thr171 [PhosphoSite, SIGNOR; PMID 23444369]; Ser174 [PhosphoSite, SIGNOR; PMID 23444369]; Thr179 [PhosphoSite, SIGNOR; PMID 23444369]; Thr180 [PhosphoSite, SIGNOR; PMID 23444369]; Ser185 [PhosphoSite, SIGNOR; PMID 23444369]; Ser188 [PhosphoSite, SIGNOR; PMID 23444369]; Thr189 [PhosphoSite, SIGNOR; PMID 23444369]; Ser191 [PhosphoSite, SIGNOR; PMID 23444369]
POU5F1: Thr235 [SIGNOR; PMID 23041284]
PPARGC1A: Ser571 [RLIMS-P, SIGNOR, Sparser; PMID 17554339, 21297943]
PPIF: Ser31 [PhosphoSite, SIGNOR, Sparser; PMID 25650317]
PTPN1: Ser50 [SIGNOR; PMID 11579209]
RACGAP1: Thr249 [PhosphoSite]
RALGAPA2: Ser486 [Reactome, SIGNOR; PMID 21148297]; Ser696 [Reactome, SIGNOR; PMID 21148297]; Thr715 [Reactome, SIGNOR; PMID 21148297]
SGTA: Ser305 [PhosphoSite]
SH3RF1: Ser304 [HPRD, PhosphoSite, SIGNOR, phosphoELM; PMID 17535800]
SIK2: Ser358 [KEA, REACH; PMID 17805301, 33931488]
SRSF5: Ser86 [SIGNOR; PMID 15684423]
STK3: Thr117 [SIGNOR; PMID 20231902]
STK4: Thr387 [SIGNOR; PMID 23431053]
STXBP4: Ser99 [REACH, RLIMS-P, SIGNOR, Sparser; PMID 15753124, 17276404, 27530212, 32940941]
TSC2: Ser939 [Reactome, SIGNOR; PMID 12150915, 12172553, 19188143]; Thr1462 [Reactome, SIGNOR; PMID 12150915, 12172553, 19188143]
TWIST1: Ser42 [REACH, SIGNOR, Sparser; PMID 26759241, 28099910, 31752925, 33808323]
UPF1: Thr151 [SIGNOR; PMID 35675814]
WIPF1: Ser154 [PhosphoSite]; Thr398 [PhosphoSite]
XIAP: Ser87 [HPRD, KEA, PhosphoSite, SIGNOR, phosphoELM; PMID 14645242]
YBX2: Ser137 [SIGNOR; PMID 37860762]